RHEA:10140: prostaglandin-F synthase

Enzyme classification: EC 1.1.1.188, prostaglandin-F synthase
Equation: prostaglandin F2alpha + NADP(+) = prostaglandin D2 + NADPH + H(+)
Left side:
- prostaglandin F2alpha [prostaglandin F2α(1−)]: CHEBI:57404; formula C20H33O5, charge -1; SMILES CCCCC[C@H](O)/C=C/[C@@H]1[C@@H](C/C=C\CCCC(=O)[O-])[C@@H](O)C[C@H]1O
- NADP(+) [NADP(3−)]: CHEBI:58349; formula C21H25N7O17P3, charge -3; SMILES NC(=O)c1ccc[n+]([C@@H]2O[C@H](COP(=O)([O-])OP(=O)([O-])OC[C@H]3O[C@@H](n4cnc5c(N)ncnc54)[C@H](OP(=O)([O-])[O-])[C@@H]3O)[C@@H](O)[C@H]2O)c1
Right side:
- prostaglandin D2 [prostaglandin D2(1−)]: CHEBI:57406; formula C20H31O5, charge -1; SMILES CCCCC[C@H](O)/C=C/[C@H]1C(=O)C[C@H](O)[C@@H]1C/C=C\CCCC(=O)[O-]
- NADPH [NADPH(4−)]: CHEBI:57783; formula C21H26N7O17P3, charge -4; SMILES NC(=O)C1=CN([C@@H]2O[C@H](COP(=O)([O-])OP(=O)([O-])OC[C@H]3O[C@@H](n4cnc5c(N)ncnc54)[C@H](OP(=O)([O-])[O-])[C@@H]3O)[C@@H](O)[C@H]2O)C=CC1
- H(+) [hydron]: CHEBI:15378; formula H, charge 1; SMILES [H+]
Reaction SMILES (left to right): CCCCC[C@H](O)/C=C/[C@@H]1[C@@H](C/C=C\CCCC(=O)[O-])[C@@H](O)C[C@H]1O.NC(=O)C1=CC=C[N+]([C@@H]2O[C@H](COP(=O)([O-])OP(=O)([O-])OC[C@H]3O[C@@H](N4C=NC5=C4N=CN=C5N)[C@H](OP(=O)([O-])[O-])[C@@H]3O)[C@@H](O)[C@H]2O)=C1>>CCCCC[C@H](O)/C=C/[C@H]1C(=O)C[C@H](O)[C@@H]1C/C=C\CCCC(=O)[O-].NC(=O)C1=CN([C@@H]2O[C@H](COP(=O)([O-])OP(=O)([O-])OC[C@H]3O[C@@H](N4C=NC5=C4N=CN=C5N)[C@H](OP(=O)([O-])[O-])[C@@H]3O)[C@@H](O)[C@H]2O)C=CC1.[H+]
Status: approved, chemically balanced.
Gene Ontology function: GO:0047017 prostaglandin F synthase activity
Cross-references: MetaCyc 1.1.1.188-RXN; KEGG R02684
Specific form of: a secondary alcohol + NADP(+) = a ketone + NADPH + H(+) (RHEA:19257)

Enzymes curated in Swiss-Prot (3 proteins, 3 organisms):
- Bos taurus (Bovine): AKR1C3, Aldo-keto reductase family 1 member C3 (P05980; physiological direction right-to-left; experimental; PMID:1339268)
- Homo sapiens (Human): AKR1C3, Aldo-keto reductase family 1 member C3 (P42330; physiological direction right-to-left; experimental; PMID:10622721, PMID:11165022, PMID:7650035, PMID:9415401, PMID:9927279)
- Pongo abelii (Sumatran orangutan) (Pongo pygmaeus abelii): AKR1C3, Aldo-keto reductase family 1 member C3 (Q5R7C9; physiological direction right-to-left; by similarity)

Literature: PMID:7650035, PMID:11067881, PMID:12633659, PMID:11165022, PMID:9415401, PMID:10622721, PMID:9927279
